Curated chemical-gene interactions, Comparative Toxicogenomics Database
Organism: Rattus norvegicus

The compound results in increased expression of mRNA:
- Ephx1, Gsta2 (PMID 10190572)

The compound results in increased expression of protein:
- Ephx1, Gsta2 (PMID 10190572)

Compound: diphenylthiourea (MeSH C032788)
